Curated chemical-gene interactions, Comparative Toxicogenomics Database
Organism: Rattus norvegicus

Effects on cell and tissue processes:
- [acetosulfame affects amine metabolic process] which results in decreased abundance of the compound, in Feces (PMID 35588986)

Compound: dehydroalanine (MeSH C015102)
